an acetyl-[BryU acyl-carrier protein] (cpd48565) in ModelSEED biochemistry

formula C16H28N3O9PR2S, charge 0; SMILES *[NH2+][C@@H](COP(=O)([O-])OCC(C)(C)[C@@H](O)C(=O)NCCC(=O)NCCSC(C)=O)C(*)=O

MetaCyc Acetyl-BryU-ACP

Formed in:
- H+ + a malonyl-[BryU acyl-carrier protein] <=> CO2 + an acetyl-[BryU acyl-carrier protein] (rxn57995)
Consumed in:
- H2O + an acetyl-[BryU acyl-carrier protein] + a (5R,7R,8R)-5,7,8-trihydroxy-3-oxononanoyl-[BryA polyketide synthase] <=> H+ + a 3-acetyl-(3,5R,7R,8R)-3,5,7,8-tetrahydroxynonanoyl-[BryA polyketide synthase] + a holo [BryU acyl-carrier protein] (rxn57656)
- H2O + an acetyl-[BryU acyl-carrier protein] + a (5S,6E,11E,13S,15R,16R)-5,13,15,16-tetrahydroxy-11-(2-methoxy-2-oxoethylidene)-8,8-dimethyl-3,9-dioxoheptadec-6-enoyl-[BryB polyketide synthase] <=> H+ + a (6E,11E,13S,15R,16R)-3-acetyl-3,5,13,15,16-pentahydroxy-11-(2-methoxy-2-oxoethylidene)-8,8-dimethyl-9-oxoheptadec-6-enoyl-[BryB polyketide synthase] + a holo [BryU acyl-carrier protein] (rxn58155)